Oxaloacetic Acid
Rattus norvegicus, Comparative Toxicogenomics Database, MeSH D062907

Effects on cell and tissue processes:
- [oxyphylla A affects tricarboxylic acid cycle] which results in increased abundance of Oxaloacetic Acid, in PC12 Cells (PMID 39233265)
